MNXR200474: reaction in the MetaNetX namespace

Reaction: (6E)-3,5-dioxo-7-phenylhept-6-enoyl-CoA (MNXM1560115) = CoA (MNXM727276) + (E)-4-hydroxy-6-(styryl)pyran-2-one (MNXM819574)
Mass and charge balanced.
Compounds:
- (6E)-3,5-dioxo-7-phenylhept-6-enoyl-CoA (MNXM1560115; metacycM:CPD-26556), C34H42N7O19P3S, charge -4, SMILES CC(C)(COP(=O)([O-])OP(=O)([O-])OC[C@H]1O[C@@H](N2C=NC3=C2N=CN=C3N)[C@H](O)[C@@H]1OP(=O)([O-])[O-])[C@@H](O)C(=O)NCCC(=O)NCCSC(=O)CC(=O)CC(=O)/C=C/C1=CC=CC=C1
- CoA (MNXM727276; chebi:57287), C21H32N7O16P3S, charge -4, SMILES CC(C)(COP(=O)([O-])OP(=O)([O-])OC[C@H]1O[C@@H](N2C=NC3=C2N=CN=C3N)[C@H](O)[C@@H]1OP(=O)([O-])[O-])[C@@H](O)C(=O)NCCC(=O)NCCS
- (E)-4-hydroxy-6-(styryl)pyran-2-one (MNXM819574; metacycM:CPD-22601), C13H10O3, charge 0, SMILES O=C1C=C(O)C=C(/C=C/C2=CC=CC=C2)O1

The same reaction in each source database:
- MetaCyc RXN-24013: (6E)-3,5-dioxo-7-phenylhept-6-enoyl-CoA => (E)-4-hydroxy-6-(styryl)pyran-2-one + coenzyme A
